# Probable ATP-dependent RNA helicase DDX43 (gene DDX43, UniProt Q9NXZ2, HMDBP11676, locus 6q12-q13); also called Cancer/testis antigen 13, DEAD box protein 43, DEAD box protein HAGE, Helical antigen, CT13

Organism: Homo sapiens
EC: 3.6.4.13

## Associated metabolites
Adenosine triphosphate; Water; ADP; Phosphate

## Gene Ontology
Cellular component: intracellular
Molecular function: ATP-dependent RNA helicase activity; RNA binding; ATP binding